# T-box(Tyr) regulon

Organism: Leuconostoc mesenteroides subsp. mesenteroides ATCC 8293
Source: RegPrecise 3
Regulator type: RNA regulatory element
Size: 2 genes in 2 operons
Method: comparative genomics reconstruction; positions are relative to the first gene's start codon

Regulated operons:
Operon tyrS
  Element: ATTCATTACACTGAT... at -232 (score 87.6)
  tyrS (LEUM_2044): Tyrosyl-tRNA synthetase (EC 6.1.1.1) ## cluster 1
Operon tyrT
  Element: CATAAATACTAAGTA... at -262 (score 64.5)
  tyrT (LEUM_2006): Predicted tyrosine transporter, NhaC family

Biological process: Amino acid metabolism
Effector: Tyr-tRNA
Regulator family: RF00230
Regulog: T-box(Tyr) - Lactobacillaceae
